Pathway: L-isoleucine biosynthesis
Organism: Dechloromonas aromatica (strain RCB)

Class: Amino-acid biosynthesis

Sub-pathway: L-isoleucine from 2-oxobutanoate
Step 2 of 4: Ketol-acid reductoisomerase (NADP(+)), gene ilvC (Daro_3073), UniProt Q47BH8, EC 1.1.1.86
  (2R)-2,3-dihydroxy-3-methylbutanoate + NADP(+) = (2S)-2-acetolactate + NADPH + H(+) [RHEA:22068]
  (2R,3R)-2,3-dihydroxy-3-methylpentanoate + NADP(+) = (S)-2-ethyl-2-hydroxy-3-oxobutanoate + NADPH + H(+) [RHEA:13493]
  Cofactors: Mg(2+)
  Evidence for the pathway: by sequence model
Step 3 of 4: Dihydroxy-acid dehydratase, gene ilvD (Daro_0302), UniProt Q47JC0, EC 4.2.1.9
  (2R)-2,3-dihydroxy-3-methylbutanoate => 3-methyl-2-oxobutanoate + H2O [RHEA:24809]
  (2R,3R)-2,3-dihydroxy-3-methylpentanoate => (S)-3-methyl-2-oxopentanoate + H2O [RHEA:27694]
  Cofactors: [2Fe-2S] cluster, Mg(2+)
  Function: Functions in the biosynthesis of branched-chain amino acids. Catalyzes the dehydration of (2R,3R)-2,3-dihydroxy-3-methylpentanoate (2,3-dihydroxy-3-methylvalerate) into 2-oxo-3-methylpentanoate (2-oxo-3-methylvalerate) and of (2R)-2,3-dihydroxy-3-methylbutanoate (2,3-dihydroxyisovalerate) into 2-oxo-3-methylbutanoate (2-oxoisovalerate), the penultimate precursor to L-isoleucine and L-valine, respectively.
  Evidence for the pathway: by sequence model
